The P-type ATPase (P-ATPase) Superfamily (TC 3.A.3)

Transporter Classification Database family. Class 3: Primary Active Transporters; subclass 3.A: P-P-bond-hydrolysis-driven transporters. Superfamily: P-type ATPase (P-ATPase) Superfamily.

Nearly all of the members of this superfamily, found in bacteria, archaea and eukaryotes, catalyze cation uptake and/or efflux driven by ATP hydrolysis. Clustering on the phylogenetic tree is usually in accordance with specificity for the transported ion(s). Many of these protein complexes are multisubunit with a large subunit serving the primary ATPase and ion translocation functions. In eukaryotes, they are present in the plasma membranes or endoplasmic reticular membranes. In prokaryotes, they are localized to the cytoplasmic membranes. Gastric H+-translocating ATPases (ouabain-insensitive) comprise a subgroup of the larger and more diverse Na+/K+ ATPase family (ouabain-sensitive) (Family 1). The ouabain-binding pocket can be functionally reconstituted in the gastric H+,K+ ATPase by substitution of only seven residues (Qiu et al., 2005). Ca2+ ATPases of prokaryotes and eukaryotes comprise a very diverse family (Family 2) including in eukaryotes plasma membrane, golgi, and sarcoplasmic reticular types. Sarcoplasmic reticular Ca2+ ATPases (SERCA) in brown adipose tissue can uncouple ATP hydrolysis from Ca2+ transport and be thermogenic (de Meis, 2003). H+-translocating P-type ATPases of plants and fungi comprise their own family (Family 3). Plant P-ATPases have been reviewed by Wdowikowska and Klobus, (2011). Distinct bacterial enzymes specific for K+ (Family 7; only in prokaryotes) or Mg2+ (Family 4, mostly in prokaryotes; uptake), Cu2+, Ag+, Zn2+, Co2+, Pb2+, Ni2+, and/or Cd2+ (Family 6; efflux) and Cu2+ or Cu+ (Family 5; uptake or efflux, depending on the system) have been characterized, and each of these types of enzymes comprises a distinct family. Cu2+ or Cu+-translocating ATPases from bacteria, archaea and animals cluster together, and at least some of these also transport Ag+. The Cu+/Ag+ (Family 5 and heavy metal (Family 6)) ATPases have an 8 TMS topology (Mandal et al., 2002). A cys-pro-cys motif in CopA of E. coli (TC #3.A.3.5.5) is essential for Cu+/Ag+ efflux and phosphoenzyme formation (Fan and Rosen, 2002). Dyla et al. 2020 have reviewed the structures, functions, and dynamics of P2-ATPases including Ca2+-ATPases and the Na,K-ATPases. They highlight mechanisms of functional transitions that are associated with ion exchange on either side of the membrane and how the functional cycle is regulated by interaction partners, autoregulatory domains, and off-cycle states.

P-type ATPases play essential roles in numerous processes, which in humans include nerve impulse propagation, relaxation of muscle fibers, secretion and absorption in the kidney, acidification of the stomach and nutrient absorption in the intestine. Published evidence suggests that uncharacterized families of P-type ATPases with novel specificities exist. Thever & Saier (2009) analyzed the fully sequenced genomes of 26 eukaryotes including animals, plants, fungi and unicellular eukaryotes for P-type ATPases. They reported the organismal distributions, phylogenetic relationships, probable topologies and conserved motifs of nine functionally characterized families and 13 uncharacterized families of these enzyme transporters. A similar but more extensive study on Prokaryotic P-type ATPase was presented by Chan et al. 2010 (see below). Family 9 Na+- or K+-ATPases can be found in fungi, plants bryophytes and protozoa (Rodríguez-Navarro and Benito, 2010). The Na+/K+-ATPase acts as a receptor for cardiotonic steroids such as ouabain. Cardiotonic steroids inhibit this enzyme's activity, resulting in modulation of Ca2+ levels, which are essential for homeostasis in neurons. Two points regarding the interplay between the Na+/K+-ATPase and Ca2+ signalling in the brain are (1) Na+/K+-ATPase impairment causes illness and neuronal death due to deficient Ca2+ signalling and (2) benefits to the brain result from modulating Na+/K+-ATPase activity. These interactions play an essential role in neuronal cell fate determination (Kinoshita et al. 2022). The significance of the plasma membrane H+-ATPase and the V-ATPase for growth and pathogenicity in pathogenic fungi has been discussed (Yang and Peng 2023).

Chan et al. (2010) analyzed P-type ATPases in all major prokaryotic phyla for which complete genome sequence data were available and compared the results with those for eukaryotic P-type ATPases. Topological type I (heavy metal) P-type ATPases predominate in prokaryotes (approx. tenfold) while type II ATPases (specific for Na+,K+, H+ Ca2+, Mg2+ and phospholipids) predominate in eukaryotes (approx. twofold). Many P-type ATPase families are found exclusively in prokaryotes (e.g. Kdp-type K+ uptake ATPases (type III) and all ten prokaryotic functionally uncharacterized P-type ATPase (FUPA) familes), while others are restricted to eukaryotes (e.g. phospholipid flippases and all 13 eukaryotic FUPA families) (Thever and Saier, 2009). Horizontal gene transfer has occurred frequently among bacteria and archaea, which have similar distributions of these enzymes, but rarely between most eukaryotic kingdoms, and even more rarely between eukaryotes and prokaryotes. In some bacterial phyla (e.g. Bacteroidetes, Flavobacteria and Fusobacteria), ATPase gene gain and loss as well as horizontal transfer occurred seldom in contrast to most other bacterial phyla. Some families (i.e., Kdp-type ATPases) underwent far less horizontal gene transfer than other prokaryotic families, possibly due to their multisubunit characteristics. Functional motifs are better conserved across family lines than across organismal lines, and these motifs can be family specific, facilitating functional predictions. In some cases, gene fusion events created P-type ATPases covalently linked to regulatory catalytic enzymes. In one family (FUPA Family 24), a type I ATPase gene (N-terminal) is fused to a type II ATPase gene (C-terminal) with retention of function only for the latter. Several pseudogene-encoded nonfunctional ATPases were identified. Genome minimalization led to preferential loss of P-type ATPase genes. Chan et al. (2010) suggested that in prokaryotes and some unicellular eukaryotes, the primary function of P-type ATPases is protection from extreme environmental stress conditions. The classification of P-type ATPases of unknown function into phylogenetic families provides guides for future molecular biological studies (Chan et al., 2010).

Many eukaryotic P-type ATPases are monomeric or homodimeric enzymes of the catalytic subunit that hydrolyzes ATP. They contain the aspartyl phosphorylation site and catalyzes ion transport. The Na+,K+-ATPases, the Ca2+-ATPases and the (fungal) H+-ATPases of higher organisms exhibit 10 transmembrane α helical spanners (TMSs), some of them highly tilted. Additional subunits that appear to lack catalytic activity may be present in the ATPase complex. For example, the 10 TMS catalytic α-subunit of the Na+,K+-ATPase of animals is tightly complexed to the 1 TMS β-subunit and the tissue-specific, regulatory, 1 TMS γ-subunit. The β-subunit, which may influence the activity of the α-subunit, probably functions to facilitate proper insertion of the α-subunit into the membrane, to allow proper targeting to a subcellular membrane site in post-translational processing, and to stabilize the catalytic subunit. The β-subunit can therefore be considered to be an auxiliary protein of the Na+,K+-ATPase catalytic subunit. The γ-subunit of the Na+,K+-ATPase has been reported to influence kinetic parameters and is homologous to a family of pore-forming peptides, the peptides of the phospholemman family (TC #1.A.27), and the C-subunits of V-type ATPases (TC #3.A.2). This γ-subunit is induced under stress conditions and modulates Na+,K+-ATPase activity and cell growth (Wetzel et al., 2004). The Na+, K+-ATPase can serve as a steroid hormone receptor (Schoner, 2002). Several other P-type ATPases also depend on small proteolipids, the functions of which are uncertain. An animal-type Na+/K+-ATPase, PhNKA2, is involved in the salt tolerance of the intertidal macroalga Pyropia haitanensis (Feng et al. 2025).

The annular lipid-protein stoichiometry in a native pig kidney Na+/K+-ATPase preparation has been studied by [125I]TID-PC/16 labeling, giving results that indicated that the transmembrane domain of the Na+/K+-ATPase in the E1 state is less exposed to the lipids than in the E2 state, i.e., the conformational transitions are accompanied by changes in the numbers of annular lipids but not in the affinity of these lipids for the protein (Mangialavori et al. 2011). The lipid-protein stoichiometry was 23 ± 2 (α subunit) and 5.0 ± 0.4 (β subunit) in the E1 conformation and 32 ± 2 (α subunit) and 7 ± 1 (β subunit) in the E2 conformation. Ahmad et al. 2023 provided an overview of current approaches to developing stimuli-responsive ion transport systems, including channels and mobile carriers, that can be controlled using photo or redox inputs.

The stoichiometries of transport are sometimes known and complex. In the case of the Na+,K+-ATPases, 3 Na+ are exchanged for 2 K+ per ATP molecule hydrolyzed. The gastric H+-translocating ATPases replace H+ for K+ but with an H+/K+ stoichiometry of 2:2. Thus, although these two enzymes are ~65% identical, the Na+,K+-ATPases are electrogenic while the H+,K+-ATPases are electroneutral. Gastric H+, K+-ATPase transports 2 moles of H+ together with two H2O (two H3O+) per mole of ATP hydrolyzed in isolated hog gastric vesicles. Protons are charge-transferred from the cytosolic side to H2O in sites 2 and 1, the H2O coming from the cytosol, and H3O+ in these sites are transported into the lumen during the conformational transition from E1P to E2P (Morii et al., 2008). Ca2+ ATPases may catalyze Ca2+/K+ or Ca2+/H+ antiport. A single organism often possesses multiple isoforms of these enzymes. Caloxin-derived peptides in the micromolar range are inhibitors of plasma membrane calcium ATPases (Boutin et al. 2022).

Considerable evidence is available showing that animals have Cl- translocating, Cl- stimulating P-type ATPases. Although extensive biochemical data are available, the protein sequence of any one such Cl- ATPase has not yet been determined (Gerencser, 1993; Inagaki et al., 1996; Zeng et al., 1999). Evidence for mammalian iron-inducible, iron-transporting ATPases is also available (Baranano et al., 2000). Finally bacterial Na+-transporting P-type ATPases probably exist (Ueno et al., 2000). Evidence for a Na+-P-type ATPase has been obtained for the halotolerant cyanobacterium, Aphanothece halophytica (Wiangon et al., 2007). Thus the breadth of substrates transported by P-type ATPases is likely to be much greater than currently recognized.

The Na+,K+-ATPase acts as a signal transducer and transcription activator, modulating cell growth, apoptosis, and cell motility. A prominent binding motif linking the Na+,K+-ATPase to intracellular signaling effectors is the N-terminal tail of the Na+,K+-ATPase catalytic α-subunit which binds directly to the N-terminus of the inositol 1,4,5-trisphosphate receptor (Zhang et al., 2006). Three amino acyl residues, LKK, conserved in most species and most α-isoforms, are essential for binding. In wild-type cells, low concentrations of ouabain trigger low frequency calcium oscillations that activate NF-κB and protect from apoptosis. Thus, the LKK motif binds the inositol 1,4,5-trisphosphate receptor and triggers an anti-apoptotic calcium signal. However, the N-terminal hydrophilic region in front of the first TMS does not interact with the transported cation (Na+, K+, or Ca2+) although this first TMS does (Einholm et al., 2007). Of the P-type ATPases, only Na+, K+-ATPases are receptors that respond to endogenous cardiotonic steroids such as ouabain and marinobufagenin (steroid 'hormones') which regulate Na+ excretion and blood pressure (Liu and Xie, 2010).

P-type ATPases provide a polar transmembrane pathway, to which access is strictly controlled by coupled gates that are constrained to open alternately, thereby enabling thermodynamically uphill ion transport. Reyes and Gadsby (2006) have examined the ion pathway through the N+, K+-ATPase, a representative P-type pump, after uncoupling its extra- and intracellular gates with the marine toxin palytoxin. They found a wide outer vestibule penetrating deep into the Na+, K+-ATPase, where the pathway narrows and leads to a charge-selectivity filter. Acidic residues in this region, which are conserved to coordinate pumped ions, allow the approach of cations but exclude anions. Reversing the charge at just one of those positions converts the pathway from cation selective to anion selective. Cysteine scans from TM1 to TM6 in the Na+, K+-ATPase revealed a single unbroken cation pathway that traverses palytoxin-bound Na+,K+-pump-channels from one side of the membrane to the other (Takeuchi et al. 2008). This pathway comprises residues from TM1, TM2, TM4 and TM6, passes through ion-binding site II, and is probably conserved in structurally and evolutionarily related P-type pumps. Close structural homology among the catalytic subunits of Ca2+-, Na+, K+- and H+, K+-ATPases argues that their extracytosolic cation exchange pathways all share these physical characteristics (Reyes and Gadsby, 2006). The mechanistic details of type II ATPases, notably those for which 3-d structures are available (Na, K+-, gastri H+, K+-, Ca2+ and H+, K+-ATPase); TC Families 1,2 and 3, respectively, as well as prepared cation translocation pathways, have been discussed by Bublitz et al. (2010). P-type ATPase in several Rosaceae species including the pear have been identified (Zhang et al. 2020).

The X-ray crystal structure at 3.5 Å resolution of the pig renal Na+,K+-ATPase has been determined with two rubidium ions bound in an occluded state in the transmembrane part of the α-subunit (Morth et al., 2007). Several of the residues forming the cavity for rubidium/potassium occlusion in the Na+,K+-ATPase are homologous to those binding calcium in the Ca2+-ATPase of the sarco(endo)plasmic reticulum. The β- and γ-subunits specific to the Na+,K+-ATPase are associated with transmembrane helices αM7/αM10 and αM9, respectively. The γ-subunit corresponds to a fragment of the V-type ATPase c subunit. The carboxy terminus of the α-subunit is contained within a pocket between transmembrane helices and seems to be a novel regulatory element controlling sodium affinity, possibly influenced by the membrane potential.

The Na+,K+-ATPase can be transformed into an ion channel using pharmacological agents. Palytoxin (PTX), produced by soft coral of the genus Palythoa, binds to the ATPase with a Kd of 20 pM and creates a monovalent cation-selective channel with a single channel conductance of 10 pS (Rossini and Bigiani, 2011). The presence of external Na+ seems to be essential for channel activation (Wu et al., 2003). When the N-terminal 35 residues are removed from the ATPase, the toxin-activated channel does not exhibit a time-dependent inactivation gating at positive potentials as is characteristic of the wild-type protein. The truncated pump exhibits no electrogenic current, and the ion stoichiometry for active transport is altered. Addition of the synthetic peptide restores activity towards wild type. The N-terminal peptide therefore appears to act as an inactivation gate (similar to Shaker B channels of the VIC family (TC #1.A.1)). It may also play a critical role in determining the ion stoichiometry (Wu et al., 2003). Fluorometric studies indicate that under normal conditions, α- and β-subunits move towards each other during the E2 to E1 transition (Dempski et al., 2006).

The structures of the sarcoplasmic reticular Ca2+-ATPase have been solved at 2.6 Å resolution for the complex to which 2 Ca2+ are bound, and at 3.1 Å resolution for the complex lacking Ca2+ (Toyoshima et al., 2000; Toyoshima and Nomura, 2002). A total of eight different states of the Ca2+ -ATPase, representing the many steps in the reaction cycle, have been visualized by high resolution x-ray crystallography (Toyoshima et al., 2007; Toyoshima, 2008). The two Ca2+ are located side by side, surrounded by 4 transmembrane helices, two of which are unwound for efficient coordination geometry. There are 3 cytoplasmic domains, one, the central catalytic domain, bearing the phosphorylation site, a second bearing the adenosine nucleotide binding site, and a third of unknown function. The central domain has the same fold as haloacid dehydrogenases (Aravind et al., 1998; Stokes and Green, 2000). The Ca2+-free form shows large conformational differences from the Ca2+-bound form with the three cytoplasmic domains tightly associated to form a single headpiece and six of the ten TMSs largely rearranged. These latter rearrangements guarantee the release of external Ca2+ and create a pathway for entry of Ca2+ from the cytoplasm. ATPase activity and Ca2+ binding are cooperatively interdependent, but the two processes can be separated by mutations (Zhang et al., 2002).

Structures are available for both the E1 and E2 states of the Ca2+ ATPase showing that Ca2+ binding induces major changes in all three cytoplasmic domains relative to each other (Xu et al., 2002). Xu et al. proposed how Ca2+ binding induces conformational changes in TMS4 and 5 in the membrane domain (M) that in turn induce rotation of the phosphorylation domain (P). The nucleotide binding (N) and β-sheet (β) domains are highly mobile, with N flexibly linked to P, and β flexibly linked to M. Modeling of the fungal H+ ATPase, based on the structures of the Ca2+ pump, suggested a comparable 70º rotation of N relative to P to deliver ATP to the phosphorylation site (Kühlbrandt et al., 2002). One report suggests that this S.R. Ca2+ ATPase is homodimeric (Ushimaru and Fukushima, 2008).

Crystal structures (Gadsby, 2007) have shown that the conserved TGES loop of the Ca2+-ATPase is isolated in the Ca2E1 state but becomes inserted in the catalytic site in E2 states. Anthonisen et al. (2006) characterized the kinetics of the partial reaction steps of the transport cycle and the binding of the phosphoryl analogs BeF, AlF, MgF, and vanadate in mutants with alterations to the TGES residues. The data provide functional evidence supporting a role of Glu183 in activating the water molecule involved in the E2P → E2 dephosphorylation and suggest a direct participation of the side chains of the TGES loop in the control and facilitation of the insertion of the loop in the catalytic site. The interactions of the TGES loop furthermore seem to facilitate its disengagement from the catalytic site during the E2 → Ca2E1 transition.

Olesen et al. (2007) have described functional studies and three new crystal structures of the rabbit skeletal muscle Ca2+-ATPase. These represent the phosphoenzyme intermediates associated with (1) Ca2+ binding, (2) Ca2+ translocation and (3) dephosphorylation. They are based on complexes with a functional ATP analogue, beryllium fluoride or aluminium fluoride. The structures complete the cycle of nucleotide binding and cation transport of Ca2+-ATPase. Phosphorylation of the enzyme triggers a conformational change that leads to opening of a luminal exit pathway defined by the transmembrane segments M1 through M6. M1-M6 represent the canonical membrane domain of P-type pumps. Ca2+ release is promoted by translocation of the M4 helix, exposing Glu 309, Glu 771 and Asn 796 to the lumen. The mechanism explains how P-type ATPases are able to form the steep electrochemical gradients required for key functions in eukaryotic cells (Olesen et al., 2007). Moller et al. (2010) reveiwed structural studies of various conformers of the Ca2+ ATPase, (SERCA1a), present in skeletal muscle. The structures corresponding to the various intermediary states. They have been obtained after stabilization with structural analogues of ATP or metal fluorides as mimicks of inorganic phosphate. It is possible to provide a detailed structural description of both ATP hydrolysis and Ca2+ transport through the membrane.

The structure of a P-type proton pump was determined by X-ray crystallography by Pederson et al., (2007). Ten transmembrane helices and three cytoplasmic domains define the functional unit of ATP-coupled proton transport across the plasma membrane. The structure is locked in a functional state not previously observed in P-type ATPases. The transmembrane domain reveals a large cavity, which is likely to be filled with water, located near the middle of the membrane plane where it is lined by conserved hydrophilic and charged residues. Proton transport against a high membrane potential is readily explained by this structural arrangement. The plasma membrane H+-ATPase, SmPHA4, negatively regulates the biosynthesis of tanshinones in Salvia miltiorrhiza.(Li et al. 2021). Galarza-Muñoz et al. 2023 identified 12 positions in the Antarctic Na+/K+-ATPase that, when transferred to a temperate ortholog, were sufficient to confer cold tolerance. Although all 12 Antarctic mutations were required for the full phenotype, a single leucine in the third TMS imparted most of it. Mutations that confer cold resistance are mostly in transmembrane segments, at positions that face the lipid bilayer (Galarza-Muñoz et al. 2023).

Detailed high resolution x-ray structures of heavy metal P1B-type ATPases (HMAs) were not available prior to 2011 when Gourdon et al. (2011) reported the structure of CopA, a Cu+-ATPase from Legionella pneumophile at 3.2 Å resolution. The results provided the first in depth description of a heavy metal-translocatin P1B-type ATPase. A three-stage copper transport pathway involves several well conserved residues. A P1B-specific transmembrane helix kinks at a double-glycine motif displaying an amphipathic helix that lines a putative copper entry point at the intracellular interface. An ATPase-coupled copper release mechanism from the binding sites in the membrane via an extracellular exit site is probable (Gourdon et al. 2011). Batool et al. 2023 reported HMAs in eleven different Poaceae species, including wheat (Triticum aestivum) which had 27 HMAs clustering into four distinct clades. TaHMA7, TaHMA8, and TaHMA9 were upregulated in response to elevated copper, suggesting a role in wheat copper homeostasis. Zn2+-efflux pumps are electrogenic uniporters that preserve the transport mechanism with 1st-, 2nd- and 3rd-row transition metal substrates (Abeyrathna et al. 2023). Promiscuous coordination plasticity, guarantees diverse, yet defined, cargo selectivity coupled to their translocation. Transmembrane Cu(I) P-type ATPase pumps are electrogenic uniporters (Abeyrathna et al. 2020).

As in other P-type ATPases, metal binding to transmembrane metal-binding sites (TM-MBS) in Cu+-ATPases is required for enzyme phosphorylation and subsequent transport. However, Cu+ does not access Cu+-ATPases in a free (hydrated) form but is bound to a chaperone protein. The delivery of Cu+ by Archaeoglobus fulgidus Cu+ chaperone CopZ to the corresponding Cu+-ATPase, CopA, has been studied (González-Guerrero and Argüello, 2008). CopZ interacted with and delivered the metal to the N-terminal metal binding domain(s) of CopA (MBDs). Cu+-loaded MBDs, acting as metal donors, were unable to activate CopA or a truncated CopA lacking MBDs. Conversely, Cu+-loaded CopZ activated the CopA ATPase and CopA constructs in which MBDs were rendered unable to bind Cu+. Furthermore, under nonturnover conditions, CopZ transferred Cu+ to the TM-MBS of a CopA lacking MBDs altogether. Thus, MBDs may serve a regulatory function without participating directly in metal transport, and the chaperone delivers Cu+ directly to transmembrane transport sites of Cu+-ATPases (González-Guerrero and Argüello, 2008). Wu et al (2008) have determined structures of two constructs of the Cu (CopA) pump from Archaeoglobus fulgidus by cryoelectron microscopy of tubular crystals, which revealed the overall architecture and domain organization of the molecule. They localized its N-terminal MBD within the cytoplasmic domains that use ATP hydrolysis to drive the transport cycle and built a pseudoatomic model by fitting existing crystallographic structures into the cryoelectron microscopy maps for CopA. The results also similiarly suggested a Cu-dependent regulatory role for the MBD.

In the Archaeoglobus fulgidus CopA (TC# 3.A.3.5.7), invariant residues in helixes 6, 7 and 8 form two transmembrane metal binding sites (TM-MBSs). These bind Cu+ with high affinity in a trigonal planar geometry. The cytoplasmic Cu+ chaperone CopZ transfers the metal directly to the TM-MBSs; however, loading both of the TM-MBSs requires binding of nucleotides to the enzyme. In agreement with the classical transport mechanism of P-type ATPases, occupancy of both transmembrane sites by cytoplasmic Cu+ is a requirement for enzyme phosphorylation and subsequent transport into the periplasmic or extracellular milieu. Transport studies have shown that most Cu+-ATPases drive cytoplasmic Cu+ efflux, albeit with quite different transport rates in tune with their various physiological roles. Archetypical Cu+-efflux pumps responsible for Cu+ tolerance, like the Escherichia coli CopA, have turnover rates ten times higher than those involved in cuproprotein assembly (or alternative functions). This explains the incapability of the latter group to significantly contribute to the metal efflux required for survival in high copper environments. Structural and mechanistic details of copper-transporting P-type ATPase functionhave been described (Meng et al. 2015).

Chintalapati et al. (2008) have characterized two copper-transporting ATPases, CtrA2 and CtrA3 from Aquifex aeolicus. CtrA2 has a CPC metal-binding sequence in TM6 and a CxxC metal-binding N-terminal domain, while CtrA3 has a CPH metal-binding motif in TM6 and a histidine-rich N-terminal metal-binding domain. CtrA2 is activated by Ag+ and Cu+ and presumably transports reduced Cu+, while CtrA3 is activated by, and presumably transports, the oxidized copper ion. Both CtrA2 and CtrA3 are thermophilic proteins with an activity maximum at 75 degrees C. Electron cryomicroscopy of two-dimensional crystals of CtrA3 yielded a projection map at approximately 7 A resolution with density peaks indicating eight membrane-spanning alpha-helices per monomer. A fit of the Ca-ATPase structure to the projection map indicates that the arrangement of the six central helices surrounding the ion-binding site in the membrane is conserved, and suggests the position of the two additional N-terminal transmembrane helices that are characteristic of the heavy metal, eight-helix P(1B)-type ATPases (Chintalapati et al., 2008).

Transmembrane helices contain a cation-binding cysteine-proline-cysteine/histidine/serine (CPx) motif for catalytic activation and cation translocation. In addition, most Cu-ATPases possess the N-terminal Cu-binding CxxC motif required for regulation of enzyme activity. In cells, the Cu- ATPases receive copper from soluble chaperones and maintain intracellular copper homeostasis by efflux of copper from the cell or transport of the metal into the intracellular compartments (Migocka 2015).

The 8TMS CadA of Listeria monocytogenes (Family 6) confirs resistance to cadmium. Residues in TMS6 (Cys354 and Cys356), TMS8 (Asp692) and TMS3 (Met149) may bind Cd2+ (Wu et al., 2006). However, the two cysteine residues in the CPC motif act at different steps: Cys354 is involved in Cd2+ binding while Cys356 is involved in Cd2+ occlusion. The two equivalent cysteines in the yeast Cu2+ ATPase may also act at different steps. The conserved Glu164 may be required for Cd2+ release. Possibly two Cd2+ are involved in the reaction cycle of CadA (Wu et al., 2006). A hemerythrin-like two iron-binding domain in a P1B-type transport ATPase from Acidothermus cellulolyticus has been identified (Traverso et al., 2010).

The phospholipid translocating P-type ATPases (Family 8; TC #3.A.3.8) are found only in eukaryotes. They appear to function with β-subunits of about 400 aas with 2 TMSs. These have been functionally characterized from yeast and protozoans (TC #8.A.27; Perez-Victoria et al., 2006). These enzymes catalyze the ATP-dependent flipping of phospholipids and lysophospholipids from the outer leaflet of the cytoplasmic membrane to the inner leaflet. Residues defining phospholipid flippase substrate specificity have been identified (Baldridge and Graham, 2012). In the yeast Saccharomyces cerevisiae, Family 3.A.3.8 lipid flipping ATPases play a pivotal role in the biogenesis of intracellular transport vesicles, polarized protein transport and protein maturation. However, in mammals, these ATPases act in concert with members of the CDC50 protein family, putative beta-subunits for these ATPases, and many function as part of the vesicle-generating machinery (Paulusma and Oude Elferink, 2010). Family 8 ATPases may exert their cellular functions by combining enzymatic phospholipid translocation activity with an enzyme-independent action. The latter can involve the timely recruitment of proteins involved in cellular signalling, vesicle coat assembly and cytoskeleton regulation (van der Velden et al., 2010). The beta-subunit, CDC50A, allows the stable expression, assembly, subcellular localization, and lipid transport activity of the P4-ATPase ATP8A2 (Coleman and Molday, 2011). Residues in phospholipid specificity have been identified (Baldridge and Graham 2012).

Asymmetric phosopholipid distribution in the plasma membranes of animals is disrupted during apoptosis, exposing phosphatidylserine (PtdSer) on the cell surface. ATP11C (adenosine triphosphatase type 11C) and CDC50A (cell division cycle protein 50A) are required for aminophospholipid translocation from the outer to the inner plasma membrane leaflet due to their flippase activity. ATP11C contain caspase recognition sites, and mutations at these sites generate caspase-resistant ATP11C without affecting its flippase activity. Cells expressing caspase-resistant ATP11C do not expose PtdSer during apoptosis and are not engulfed by macrophages, suggesting that inactivation of the flippase activity is required for apoptotic PtdSer exposure. CDC50A-deficient cells displayed PtdSer on their surface and were engulfed by macrophages, indicating that PtdSer is sufficient as an 'eat me' signal. CDC50A serves as a chaparone protein for most phospholipid-flipping ATPases, targetting them (including ATP11C) to the plasma membrane (Segawa et al. 2014).

P4-ATPases mediate the translocation of phospholipids from the outer to the inner leaflet and maintain lipid asymmetry, which is critical for membrane trafficking and signaling pathways. Hiraizumi et al. 2019 reported cryo-EM structures of six distinct intermediates of the human ATP8A1-CDC50a heterocomplex at resolutions of 2.6 to 3.3 angstroms, elucidating the lipid translocation cycle of this P4-ATPase. ATP-dependent phosphorylation induces a large rotational movement of the actuator domain around the phosphorylation site in the phosphorylation domain, accompanied by lateral shifts of the first and second transmembrane helices, thereby allowing phosphatidylserine binding. The phospholipid head group passes through the hydrophilic cleft, while the acyl chain is exposed toward the lipid environment (Hiraizumi et al. 2019).

An interaction network of the plasma membrane H+-ATPase in Bangia fuscopurpurea (Rhodophyta; an economically important intertidal seaweed with a strong tolerance to hypo-salinity. The expression of B. fuscopurpurea plasma membrane H+-ATPase (BfPMHA) genes were the most upregulated under hypo-salinity. Yao et al. 2023 traced the relative expression of this BfPMHA gene in B. fuscopurpurea under hypo-salinity conditions. The expression of BfPMHA increased, and the higher the degree of low salinity stress, the higher the expression level. This BfPMHA had typical PMHA structures with a cation-N domain, an E1-E2 ATPase domain, a hydrolase domain, and seven TMSs. Three proteins interacting with BfPMHA during hypo-saline stress: fructose-bisphosphate aldolase (BfFBA), glyceraldehyde 3-phosphate dehydrogenase (NADP+) (phosphorylating) (BfGAPDH), and manganese superoxide dismutase (BfMnSOD). These four genes were transferred and overexpressed in a BY4741 yeast strain which enhanced the yeast tolerance to NaCl stress, verifying the function of BfPMHA in the salt stress response (Yao et al. 2023).

All P-type ATPases share a common topology with a transmembrane and three cytoplasmic domains, and their transport cycle follows a general scheme - the Post-Albers-cycle. P-type ATPase research has been advanced cryo-EM analyses, which has elucidated many new P-type ATPase structures and mechanisms and revealed several new ways of regulation. Stock et al. 2023 focused on special features that are present in the five subfamilies. These include (1) the new intersubunit transport model of KdpFABC, (2) the ways in which heavy metal pumps have evolved to accommodate various substrates, (3) the strategies Ca2+ pumps utilize to adapt to different environmental needs, (4) the intricate molecular builds of the ion binding sites in Na,K- and H,K-ATPases, (6) the remarkable hexameric assembly of fungal proton pumps, (7) the many ways by which P4-ATPase lipid flippases are regulated, and finally (8) the deorphanization of P5 pumps. Interestingly many of the described features are found in more than one of the five subfamilies, and they are mixed and matched together to provide optimal function and precise regulation (Stock et al. 2023).

Brine shrimp (Artemia) are the only animals that thrive at sodium concentrations above 4 M. Salt excretion is powered by the Na+,K+-ATPase (NKA), a heterodimeric (alpha/beta) pump. Artemia express several NKA catalytic alpha-subunit subtypes. High-salinity adaptation increases the abundance of alpha2(KK), an isoform that contains two lysines (Lys308 and Lys758 in transmembrane segments TM4 and TM5, respectively) at positions where canonical NKAs have asparagines (i.e., Xenopus alpha1's Asn333 and Asn785). Artemia express two salinity-independent canonical alpha subunits (alpha1(NN) and alpha3(NN)), as well as two beta variants, in addition to the salinity-controlled alpha2(KK). These beta subunits permitt the heterologous expression of the alpha2(KK) pump and determination of its CryoEM structure in a closed, ion-free conformation, showing Lys758 residing within the ion-binding cavity. Characterization of the function of alpha2(KK) pumps was achieved (Artigas et al. 2023). The double substitution N333K/N785K confers alpha2(KK)-like characteristics to Xenopus alpha1, and mutant cycle analysis revealed energetic coupling between these two residues, illustrating how alpha2(KK)'s Lys308 helps to maintain high affinity for external K+ when Lys758 occupies an ion-binding site. By measuring uptake under voltage clamp of the K+-congener 86Rb+, double-lysine-substituted pumps transport 2Na+ and 1 K+ per catalytic cycle. These results show how the two lysines contribute to generating a pump with reduced stoichiometry, allowing Artemia to maintain steeper Na+ gradients in hypersaline environments (Artigas et al. 2023).

The generalized reactions for P-type ATPases are:

nMe1 (out) + mMe2 (in) + ATP → nMe1 (in) + mMe2 (out) + ADP + Pi.

Phospholipid (outer leaflet of the membrane) + ATP → Phospholipid (inner leaflet) + ADP + Pi